Organism: Desulfitobacterium hafniense (strain DSM 10664 / DCB-2)

Sub-pathway: L-isoleucine from 2-oxobutanoate
Step 2 of 4: Ketol-acid reductoisomerase (NADP(+)), gene ilvC (Dhaf_2484), UniProt B8FU98, EC 1.1.1.86
  (2R)-2,3-dihydroxy-3-methylbutanoate + NADP(+) = (2S)-2-acetolactate + NADPH + H(+) [RHEA:22068]
  (2R,3R)-2,3-dihydroxy-3-methylpentanoate + NADP(+) = (S)-2-ethyl-2-hydroxy-3-oxobutanoate + NADPH + H(+) [RHEA:13493]
  Cofactors: Mg(2+)
  Evidence for the pathway: by sequence model
Step 3 of 4: Dihydroxy-acid dehydratase, gene ilvD (Dhaf_2481), UniProt B8FU95, EC 4.2.1.9
  (2R)-2,3-dihydroxy-3-methylbutanoate => 3-methyl-2-oxobutanoate + H2O [RHEA:24809]
  (2R,3R)-2,3-dihydroxy-3-methylpentanoate => (S)-3-methyl-2-oxopentanoate + H2O [RHEA:27694]
  Cofactors: [2Fe-2S] cluster, Mg(2+)
  Evidence for the pathway: by sequence model

Pathway: L-isoleucine biosynthesis (amino-acid biosynthesis) in Desulfitobacterium hafniense (strain DSM 10664 / DCB-2).
